Maltosaccharide
KEGG glycan G00277
Also called: Panose; (Glc)3

## Properties
- Mass: 504.4
- Composition: (Glc)3
